NPHS1: pathway-derived functional interactions
Reactome functional interaction network. Organism: Homo sapiens.

- NPHS1 acts on [activation, inhibition, same complex, shared input] FYN.
- NPHS1 acts on [activation] TRPC6.
- NPHS1 is functionally linked, without direction, to [same complex, shared input] ACTN1, ACTN2, ACTN3, ACTN4, ARRB2, CASK, CD2AP, F2RL2, GRB2, IQGAP1, KIRREL1, KIRREL2, KIRREL3, MAGI2, NCK1, NCK2, NPHS2, PARD6A, PIK3CA, PIK3CB, PIK3R1, PIK3R2, PLCG1, PRKCI, PRKCZ, SPTAN1, SPTBN1, TJP1, WASL.